Data on one enzyme class from the literature (BRENDA) (part 1 of 19)
Reaction: D-tryptophan + O2 = N-formyl-D-kynurenine

Enzyme: EC 1.13.11.52: indoleamine 2,3-dioxygenase.
Class: Oxidoreductases > Acting on single donors with incorporation of molecular oxygen (oxygenases) > With incorporation of two atoms of oxygen
Synonyms: 31854, BRAFLDRAFT_126354, CG5163, EC 1.13.1.12, hIDO, hIDO1, hTDO, IDO, IDO-1, IDO-2, IDO-I, IDO-II, IDO-III, IDO-IV, IDO1, IDO2, INDO, INDOL1, indolamine 2,3-dioxygenase, indole 2,3-dioxygenase, indoleamine 2, 3-dioxygenase, indoleamine 2,3 dioxygenase, indoleamine 2,3-dioxygenase, indoleamine 2,3-dioxygenase 1, indoleamine 2,3-dioxygenase 2, indoleamine 2,3-dioxygenase-1, indoleamine 2,3-dioxygenase-2, indoleamine 2,3-dioxygenase-like protein, indoleamine-2,3-dioxygenase, Indoleamine-pyrrole 2,3-dioxygenase, L-tryptophan 2,3-dioxygenase, L-tryptophan pyrrolase, mIDO, oxygenase, tryptophan 2,3-di-, proto-IDO, proto-indoleamine 2,3-dioxygenase, superoxygenase, TDO, TDO2, TioF, TO, TRPO, Tryptamin 2,3-dioxygenase, tryptamine 2,3-dioxygenase, tryptophan 2,3-dioxygenase, tryptophan dioxygenase, tryptophan oxygenase, tryptophan peroxidase, tryptophan pyrrolase, tryptophan-2,3-dioxygenase, tryptophanase, v1g244579, Vermilion protein
BRENDA pathways: tryptophan metabolism
KEGG pathways: Tryptophan metabolism
MetaCyc pathways: 3-hydroxy-4-methyl-anthranilate biosynthesis I; 3-hydroxy-4-methyl-anthranilate biosynthesis II; L-tryptophan degradation I (via anthranilate); L-tryptophan degradation XI (mammalian, via kynurenine); L-tryptophan degradation to 2-amino-3-carboxymuconate semialdehyde
Protein in Homo sapiens: studied in [Badawy 1979, Littlejohn 2000, Thomas 1994, Hissong 1995, Takikawa 2001, Kudo 2001, Kudo 2000, Musso 1994, Terentis 2002, Terness 2002, Kwidzinski 2003, Takikawa 2003, Sedlmayr 2003, Kudo 2004a, Littlejohn 2002, Littlejohn 2003, von Bubnoff 2004, Kudo 2004b, Ligam 2005, Austin 2004, Kai 2004, Watanabe 1980, Meisel 2004, Daubener 2001, Southan 1996]; studied in [Sedlmayr 2002, Thomas 1999, Oda 2006, Beutelspacher 2006, Takikawa 2005, Vottero 2006, von Bergwelt-Baildon 2006, Brastianos 2006, Sugimoto 2006, Chauhan 2008, Metz 2007, Pertovaara 2007, Torres 2007, Werner 2007, King 2007, Batabyal 2007, Chung 2008, Thomas 2007, Larrea 2007, Corm 2009, Rafice 2009, Nakashima 2008, Curti 2009, Clarke 2009, Qian 2009]; studied in [Schmidt 2009, Quan 2008, Spekker 2009, Cherayil 2009, Lu 2009, Fukumura 2009, Nickel 2009, Mueller 2008a, Becerra 2009, Chen 2008, Yue 2009, Mailankot 2009, Hoshi 2009, Zelante 2009, Schefold 2009, Huttunen 2010, Liu 2009, Nishizawa 2010, Yanagisawa 2010, Lu 2010, Matsuno 2010, Soerensen 2011, Juergens 2010, Di Pucchio 2010, Matteoli 2010]; studied in [Mailankot 2010, Jiang 2010, Yu 2010, Davydov 2010, Tattevin 2010, Avril 2010, Samikkannu 2010, Mouratidis 2010, Orabona 2011, Bonda 2010, Fatokun 2013, Capece 2011, Huang 2011, Eleftheriadis 2012, Freewan 2013, Wu 2013, Kuo 2012, Costabile 2017]; TDO2 (P48775) (definite classification as EC 1.13.11.11 based on protein sequence) [Comings 1995]; IDO1 (P14902) (definite classification as EC 1.13.11.52 based on protein sequence) [Kadoya 1992, Dai 1990, Tone 1990]; TDO2 (P48775) [Ferry 2005, Basran 2008]; with lung cancer [Yasui 1986]; recombinant [Papadopoulou 2005, Pereira 2006]; IDO1 (P14902) [Samelson-Jones 2006, Austin 2009, Macchiarulo 2007, Yuasa 2007, Macchiarulo 2009, Kumar 2008a, Kumar 2008b, Arefayene 2009, Pearson 2010, John 2010, Roehrig 2010, Mao 2011, Capece 2010, Kolawole 2015, Alvarez 2016, Nienhaus 2017, Cheng 2014, Tomek 2017, Eleftheriadis 2015, Eleftheriadis 2016, Booth 2015, Yuasa 2015, Wu 2015, Li 2017, Yamamoto 2014]; IDO1 (P14902) [Lin 2018, Balti 2017, Markwalder 2017, Griglio 2018, Williams 2018, Kong 2020, Li 2020, Yanagisawa 2019, Klar 2020, Xu 2017, Kwon 2019, Roehrig 2019, Peng 2020, Ning 2021, Bando 2018, Zhao 2019, Sari 2019]; IDO2 (Q6ZQW0) [Ball 2007]; IDO2 (F5H5G0), IDO1 (P14902) (IDO2 (F5H5G0): IDO2; IDO1 (P14902): IDO1) [Meininger 2011]; IDO1 (P14902), IDO2 (Q6ZQW0) [Pantouris 2014, Gonzalez Esquivel 2017, Dolsak 2021]

References:
[Badawy 1979] Badawy, A.A. Central role of tryptophan pyrrolase in haem metabolism (1979), Biochem. Soc. Trans., 7, 575-583.
[Littlejohn 2000] Littlejohn, T.K.; Takikawa, O.; Skylas, D.; Jamie, J.F.; Walker, M.J.; Truscott, R.J.W. Expression and purification of recombinant human indoleamine 2,3-dioxygenase (2000), Protein Expr. Purif., 19, 22-29.
[Thomas 1994] Thomas, S.R.; Mohr, D.; Stocker, R. Nitric oxide inhibits indoleamine 2,3-dioxygenase activity in interferon-gamma primed mononuclear phagocytes (1994), J. Biol. Chem., 269, 14457-14464.
[Hissong 1995] Hissong, B.D.; Byrne, G.I.; Padilla, M.L.; Carlin, J.M. Upregulation of interferon-induced indoleamine 2,3-dioxygenase in human macrophage cultures by lipopolysaccharide, muramyl tripeptide, and interleukin-1 (1995), Cell. Immunol., 160, 264-269.
[Takikawa 2001] Takikawa, O.; Littlejohn, T.K.; Truscott, R.J.W. Indoleamine 2,3-dioxygenase in the human lens, the first enzyme in the synthesis of UV filters (2001), Exp. Eye Res., 72, 271-277.
[Kudo 2001] Kudo, Y.; Boyd, C.A.R.; Sargent, I.L.; Redman, C.W.G. Tryptophan degradation by human placental indoleamine 2,3-dioxygenase regulates lymphocyte proliferation (2001), J. Physiol., 535, 207-215.
[Kudo 2000] Kudo, Y.; Boyd, C.A.R. Human placental indoleamine 2,3-dioxygenase: cellular localization and characterization of an enzyme preventing fetal rejection (2000), Biochim. Biophys. Acta, 1500, 119-124.
[Musso 1994] Musso, T.; Gusella, G.L.; Brooks, A.; Longo, D.L.; Varesio, L. Interleukin-4 inhibits indoleamine 2,3-dioxygenase expression in human monocytes (1994), Blood, 83, 1408-1411.
[Terentis 2002] Terentis, A.C.; Thomas, S.R.; Takikawa, O.; Littlejohn, T.K.; Truscott, R.J.W.; Armstrong, R.S.; Yeh, S.R.; Stocker, R. The heme environment of recombinant human indoleamine 2,3-dioxygenase: Structural properties and substrate-ligand interactions (2002), J. Biol. Chem., 277, 15788-15794.
[Terness 2002] Terness, P.; Bauer, T.M.; Rose, L.; Dufter, C.; Watzlik, A.; Simon, H.; Opelz, G. Inhibition of allogeneic T cell proliferation by indoleamine 2,3-dioxygenase-expressing dendritic cells: mediation of suppression by tryptophan metabolites (2002), J. Exp. Med., 196, 447-457.
[Comings 1995] Comings, D.E.; Muhleman, D.; Dietz, G.; Sherman, M.; Forest, G.L. Sequence of human tryptophan 2,3-dioxygenase (TDO2): presence of a glucocorticoid response-like element composed of a GTT repeat and an intronic CCCCT repeat (1995), Genomics, 29, 390-396.
[Kadoya 1992] Kadoya, A.; Tone, S.; Mareda, H.; Minatogawa, Y.; Kido, R. Gene structure of human indoleamine 2,3-dioxygenase (1992), Biochem. Biophys. Res. Commun., 189, 530-536.
[Dai 1990] Dai, W.; Gupta, S.L. Molecular cloning, sequencing and expression of human interferon-gamma-inducible indoleamine 2,3-dioxygenase cDNA (1990), Biochem. Biophys. Res. Commun., 168, 1-8.
[Tone 1990] Tone, S.; Takikawa, O.; Habara-Ohkubo, A.; Kadoxa, A.; Yoshida, R.; Kido, R. Primary structure of human indoleamine 2,3-dioxygenase deduced from the nucleotide sequence of its cDNA (1990), Nucleic Acids Res., 18, 367.
[Kwidzinski 2003] Kwidzinski, E.; Bunse, J.; Kovac, A.D.; Ullrich, O.; Zipp, F.; Nitsch, R.; Bechmann, I. IDO (indolamine 2,3-dioxygenase) expression and function in the CNS (2003), Adv. Exp. Med. Biol., 527, 113-118.
[Takikawa 2003] Takikawa, O.; Truscott, R.J.; Fukao, M.; Miwa, S. Age-related nuclear cataract and indoleamine 2,3-dioxygenase-initiated tryptophan metabolism in the human lens (2003), Adv. Exp. Med. Biol., 527, 277-285.
[Sedlmayr 2003] Sedlmayr, P.; Semlitsch, M.; Gebru, G.; Karpf, E.; Reich, O.; Tang, T.; Wintersteiger, R.; Takikawa, O.; Dohr, G. Expression of indoleamine 2,3-dioxygenase in carcinoma of human endometrium and uterine cervix (2003), Adv. Exp. Med. Biol., 527, 91-95.
[Ferry 2005] Ferry, G.; Ubeaud, C.; Lambert, P.H.; Bertin, S.; Coge, F.; Chomarat, P.; Delagrange, P.; Serkiz, B.; Bouchet, J.P.; Truscott, R.J.W.; Boutin, J.A. Molecular evidence that melatonin is enzymatically oxidized in a different manner than tryptophan: investigations with both indoleamine 2,3-dioxygenase and myeloperoxidase (2005), Biochem. J., 388, 205-215.
[Kudo 2004a] Kudo, Y.; Hara, T.; Katsuki, T.; Toyofuku, A.; Katsura, Y.; Takikawa, O.; Fujii, T.; Ohama, K. Mechanisms regulating the expression of indoleamine 2,3-dioxygenase during decidualization of human endometrium (2004), Hum. Reprod., 19, 1222-1230.
[Littlejohn 2002] Littlejohn, T.K.; Takikawa, O.; Jamie, J.F.; Walker, M.J.; Truscott, R.J.W. Production of truncated enzymically active human indoleamine 2,3-dioxygenase using site-directed mutagenesis (2002), Int. Congr. Ser., 1233, 157-160.
[Littlejohn 2003] Littlejohn, T.K.; Takikawa, O.; Truscott, R.J.W.; Walker, M.J. Asp274 and His346 are essential for heme binding and catalytic function of human indolamine 2,3-dioxygenase (2003), J. Biol. Chem., 278, 29525-29531.
[von Bubnoff 2004] von Bubnoff, D.; Bausinger, H.; Matz, H.; Koch, S.; Hacker, G.; Takikawa, O.; Bieber, T.; Hanau, D.; de la Salle, H. Human epidermal langerhans cells express the immunoregulatory enzyme indoleamine 2,3-dioxygenase (2004), J. Invest. Dermatol., 123, 298-304.
[Kudo 2004b] Kudo, Y.; Boyd, C.A.; Spyropoulou, I.; Redman, C.W.; Takikawa, O.; Katsuki, T.; Hara, T.; Ohama, K.; Sargent, I.L. Indoleamine 2,3-dioxygenase: distribution and function in the developing human placenta (2004), J. Reprod. Immunol., 61, 87-98.
[Ligam 2005] Ligam, P.; Manuelpillai, U.; Wallace, E.M.; Walker, D. Localisation of indoleamine 2,3-dioxygenase and kynurenine hydroxylase in the human placenta and decidua: implications for role of the kynurenine pathway in pregnancy (2005), Placenta, 26, 498-504.
[Austin 2004] Austin, C.J.; Mizdrak, J.; Matin, A.; Sirijovski, N.; Kosim-Satyaputra, P.; Willows, R.D.; Roberts, T.H.; Truscott, R.J.; Polekhina, G.; Parker, M.W.; Jamie, J.F. Optimised expression and purification of recombinant human indoleamine 2,3-dioxygenase (2004), Protein Expr. Purif., 37, 392-398.
[Kai 2004] Kai, S.; Goto, S.; Tahara, K.; Sasaki, A.; Tone, S.; Kitano, S. Indolamine 2,3-dioxygenase is necessary for cytolytic activity of natural killer cells (2004), Scand. J. Immunol., 59, 177-182.
[Watanabe 1980] Watanabe, Y.; Fujiwara, M.; Yoshida, R.; Hayaishi, O. Stereospecificity of hepatic L-tryptophan 2,3-dioxygenase (1980), Biochem. J., 189, 393-405.
[Meisel 2004] Meisel, R.; Zibert, A.; Laryea, M.; Gobel, U.; Daubener, W.; Dilloo, D. Human bone marrow stromal cells inhibit allogeneic T-cell responses by indoleamine 2,3-dioxygenase-mediated tryptophan degradation (2004), Blood, 103, 4619-4621.
[Daubener 2001] Daubener, W.; Spors, B.; Hucke, C.; Adam, R.; Stins, M.; Kim, K.S.; Schroten, H. Restriction of Toxoplasma gondii growth in human brain microvascular endothelial cells by activation of indoleamine 2,3-dioxygenase (2001), Infect. Immun., 69, 6527-6531.
[Southan 1996] Southan, M.D.; Truscott, R.J.W.; Jamie, J.F.; Pelosi, L.; Walker, M.J.; Maeda, H.; Iwamoto, Y.; Tone, S. Structural requirements of the competitive binding site of recombinant human indoleamine 2,3-dioxygenase (1996), Med. Chem. Res., 6, 343-352.
[Sedlmayr 2002] Sedlmayr, P.; Blaschitz, A.; Wintersteiger, R.; Semlitsch, M.; Hammer, A.; MacKenzie, C.R.; Walcher, W.; Reich, O.; Takikawa, O.; Dohr, G. Localization of indoleamine 2,3-dioxygenase in human female reproductive organs and the placenta (2002), Mol. Hum. Reprod., 8, 385-391.
[Yasui 1986] Yasui, H.; Takai, K.; Yoshida, R.; Hayaishi, O. Interferon enhances tryptophan metabolism by inducing pulmonary indoleamine 2,3-dioxygenase: its possible occurrence in cancer patients (1986), Proc. Natl. Acad. Sci. USA, 83, 6622-6626.
[Thomas 1999] Thomas, S.R.; Stocker, R. Redox reactions related to indoleamine 2,3-dioxygenase and tryptophan metabolism along the kynurenine pathway (1999), Redox Rep., 4, 199-220.
[Oda 2006] Oda, S.; Sugimoto, H.; Yoshida, T.; Shiro, Y. Crystallization and preliminary crystallographic studies of human indoleamine 2,3-dioxygenase (2006), Acta Crystallogr. Sect. F, 62, 221-223.
[Beutelspacher 2006] Beutelspacher, S.C.; Tan, P.H.; McClure, M.O.; Larkin, D.F.; Lechler, R.I.; George, A.J. Expression of indoleamine 2,3-dioxygenase (IDO) by endothelial cells: implications for the control of alloresponses (2006), Am. J. Transplant., 6, 1320-1330.
[Takikawa 2005] Takikawa, O. Biochemical and medical aspects of the indoleamine 2,3-dioxygenase-initiated L-tryptophan metabolism (2005), Biochem. Biophys. Res. Commun., 338, 12-19.
[Papadopoulou 2005] Papadopoulou, N.D.; Mewies, M.; McLean, K.J.; Seward, H.E.; Svistunenko, D.A.; Munro, A.W.; Raven, E.L. Redox and spectroscopic properties of human indoleamine 2,3-dioxygenase and a His303Ala variant: implications for catalysis (2005), Biochemistry, 44, 14318-14328.
[Samelson-Jones 2006] Samelson-Jones, B.J.; Yeh, S.R. Interactions between nitric oxide and indoleamine 2,3-dioxygenase (2006), Biochemistry, 45, 8527-8538.
[Vottero 2006] Vottero, E.; Balgi, A.; Woods, K.; Tugendreich, S.; Melese, T.; Andersen, R.J.; Mauk, A.G.; Roberge, M. Inhibitors of human indoleamine 2,3-dioxygenase identified with a target-based screen in yeast (2006), Biotechnol. J., 1, 282-288.
[von Bergwelt-Baildon 2006] von Bergwelt-Baildon, M.S.; Popov, A.; Saric, T.; Chemnitz, J.; Classen, S.; Stoffel, M.S.; Fiore, F.; Roth, U.; Beyer, M.; Debey, S.; Wickenhauser, C.; Hanisch, F.G.; Schultze, J.L. CD25 and indoleamine 2,3-dioxygenase are up-regulated by prostaglandin E2 and expressed by tumor-associated dendritic cells in vivo: additional mechanisms of T-cell inhibition (2006), Blood, 108, 228-237.
[Brastianos 2006] Brastianos, H.C.; Vottero, E.; Patrick, B.O.; Van Soest, R.; Matainaho, T.; Mauk, A.G.; Andersen, R.J. Exiguamine A, an indoleamine-2,3-dioxygenase (IDO) inhibitor isolated from the marine sponge Neopetrosia exigua (2006), J. Am. Chem. Soc., 128, 16046-16047.
[Pereira 2006] Pereira, A.; Vottero, E.; Roberge, M.; Mauk, A.G.; Andersen, R.J. Indoleamine 2,3-dioxygenase inhibitors from the Northeastern Pacific Marine Hydroid Garveia annulata (2006), J. Nat. Prod., 69, 1496-1499.
[Sugimoto 2006] Sugimoto, H.; Oda, S.; Otsuki, T.; Hino, T.; Yoshida, T.; Shiro, Y. Crystal structure of human indoleamine 2,3-dioxygenase: catalytic mechanism of O2 incorporation by a heme-containing dioxygenase (2006), Proc. Natl. Acad. Sci. USA, 103, 2611-2616.
[Austin 2009] Austin, C.J.; Astelbauer, F.; Kosim-Satyaputra, P.; Ball, H.J.; Willows, R.D.; Jamie, J.F.; Hunt, N.H. Mouse and human indoleamine 2,3-dioxygenase display some distinct biochemical and structural properties (2009), Amino Acids, 36, 99-106.
[Basran 2008] Basran, J.; Rafice, S.A.; Chauhan, N.; Efimov, I.; Cheesman, M.R.; Ghamsari, L.; Raven, E.L. A kinetic, spectroscopic, and redox study of human tryptophan 2,3-dioxygenase (2008), Biochemistry, 47, 4752-4760.
[Chauhan 2008] Chauhan, N.; Basran, J.; Efimov, I.; Svistunenko, D.A.; Seward, H.E.; Moody, P.C.; Raven, E.L. The role of serine 167 in human indoleamine 2,3-dioxygenase: a comparison with tryptophan 2,3-dioxygenase (2008), Biochemistry, 47, 4761-4769.
[Macchiarulo 2007] Macchiarulo, A.; Nuti, R.; Bellocchi, D.; Camaioni, E.; Pellicciari, R. Molecular docking and spatial coarse graining simulations as tools to investigate substrate recognition, enhancer binding and conformational transitions in indoleamine-2,3-dioxygenase (IDO) (2007), Biochim. Biophys. Acta, 1774, 1058-1068.
[Metz 2007] Metz, R.; Duhadaway, J.B.; Kamasani, U.; Laury-Kleintop, L.; Muller, A.J.; Prendergast, G.C. Novel tryptophan catabolic enzyme IDO2 is the preferred biochemical target of the antitumor indoleamine 2,3-dioxygenase inhibitory compound D-1-methyl-tryptophan (2007), Cancer Res., 67, 7082-7087.
[Pertovaara 2007] Pertovaara, M.; Raitala, A.; Juonala, M.; Lehtimaeki, T.; Huhtala, H.; Oja, S.S.; Jokinen, E.; Viikari, J.S.; Raitakari, O.T.; Hurme, M. Indoleamine 2,3-dioxygenase enzyme activity correlates with risk factors for atherosclerosis: the cardiovascular risk in young Finns study (2007), Clin. Exp. Immunol., 148, 106-111.
[Torres 2007] Torres, M.I.; Lopez-Casado, M.A.; Lorite, P.; Rios, A. Tryptophan metabolism and indoleamine 2,3-dioxygenase expression in coeliac disease (2007), Clin. Exp. Immunol., 148, 419-424.
[Werner 2007] Werner, E.R.; Werner-Felmayer, G. Substrate and cofactor requirements of indoleamine 2,3-dioxygenase in interferon-gamma-treated cells: utilization of oxygen rather than superoxide (2007), Curr. Drug Metab., 8, 201-203.
[Ball 2007] Ball, H.J.; Sanchez-Perez, A.; Weiser, S.; Austin, C.J.; Astelbauer, F.; Miu, J.; McQuillan, J.A.; Stocker, R.; Jermiin, L.S.; Hunt, N.H. Characterization of an indoleamine 2,3-dioxygenase-like protein found in humans and mice (2007), Gene, 396, 203-213.
[King 2007] King, N.J.; Thomas, S.R. Molecules in focus: indoleamine 2,3-dioxygenase (2007), Int. J. Biochem. Cell Biol., 39, 2167-2172.
[Batabyal 2007] Batabyal, D.; Yeh, S.R. Human tryptophan dioxygenase: a comparison to indoleamine 2,3-dioxygenase (2007), J. Am. Chem. Soc., 129, 15690-15701.
[Chung 2008] Chung, L.W.; Li, X.; Sugimoto, H.; Shiro, Y.; Morokuma, K. Density functional theory study on a missing piece in understanding of heme chemistry: the reaction mechanism for indoleamine 2,3-dioxygenase and tryptophan 2,3-dioxygenase (2008), J. Am. Chem. Soc., 130, 12299-12309.
[Thomas 2007] Thomas, S.R.; Terentis, A.C.; Cai, H.; Takikawa, O.; Levina, A.; Lay, P.A.; Freewan, M.; Stocker, R. Post-translational regulation of human indoleamine 2,3-dioxygenase activity by nitric oxide (2007), J. Biol. Chem., 282, 23778-23787.
[Yuasa 2007] Yuasa, H.J.; Takubo, M.; Takahashi, A.; Hasegawa, T.; Noma, H.; Suzuki, T. Evolution of vertebrate indoleamine 2,3-dioxygenases (2007), J. Mol. Evol., 65, 705-714.
[Larrea 2007] Larrea, E.; Riezu-Boj, J.I.; Gil-Guerrero, L.; Casares, N.; Aldabe, R.; Sarobe, P.; Civeira, M.P.; Heeney, J.L.; Rollier, C.; Verstrepen, B.; Wakita, T.; Borras-Cuesta, F.; Lasarte, J.J.; Prieto, J. Upregulation of indoleamine 2,3-dioxygenase in hepatitis C virus infection (2007), J. Virol., 81, 3662-3666.
[Corm 2009] Corm, S.; Berthon, C.; Imbenotte, M.; Biggio, V.; Lhermitte, M.; Dupont, C.; Briche, I.; Quesnel, B. Indoleamine 2,3-dioxygenase activity of acute myeloid leukemia cells can be measured from patients sera by HPLC and is inducible by IFN-gamma (2009), Leuk. Res., 33, 490-494.
[Macchiarulo 2009] Macchiarulo, A.; Camaioni, E.; Nuti, R.; Pellicciari, R. Highlights at the gate of tryptophan catabolism: a review on the mechanisms of activation and regulation of indoleamine 2,3-dioxygenase (IDO), a novel target in cancer disease (2009), Amino Acids, 37, 219-229.
[Rafice 2009] Rafice, S.A.; Chauhan, N.; Efimov, I.; Basran, J.; Raven, E.L. Oxidation of L-tryptophan in biology: a comparison between tryptophan 2,3-dioxygenase and indoleamine 2,3-dioxygenase (2009), Biochem. Soc. Trans., 37, 408-412.
[Nakashima 2008] Nakashima, H.; Uto, Y.; Nakata, E.; Nagasawa, H.; Ikkyu, K.; Hiraoka, N.; Nakashima, K.; Sasaki, Y.; Sugimoto, H.; Shiro, Y.; Hashimoto, T.; Okamoto, Y.; Asakawa, Y.; Hori, H. Synthesis and biological activity of 1-methyl-tryptophan-tirapazamine hybrids as hypoxia-targeting indoleamine 2,3-dioxygenase inhibitors (2008), Bioorg. Med. Chem., 16, 8661-8669.
[Curti 2009] Curti, A.; Trabanelli, S.; Salvestrini, V.; Baccarani, M.; Lemoli, R.M. The role of indoleamine 2,3-dioxygenase in the induction of immune tolerance: focus on hematology (2009), Blood, 113, 2394-2401.
[Clarke 2009] Clarke, G.; Fitzgerald, P.; Cryan, J.F.; Cassidy, E.M.; Quigley, E.M.; Dinan, T.G. Tryptophan degradation in irritable bowel syndrome: evidence of indoleamine 2,3-dioxygenase activation in a male cohort (2009), BMC Gastroenterol., 9, 6.
[Qian 2009] Qian, F.; Villella, J.; Wallace, P.K.; Mhawech-Fauceglia, P.; Tario, J.D.; Andrews, C.; Matsuzaki, J.; Valmori, D.; Ayyoub, M.; Frederick, P.J.; Beck, A.; Liao, J.; Cheney, R.; Moysich, K.; Lele, S.; Shrikant, P.; Old, L.J.; Odunsi, K. Efficacy of levo-1-methyl tryptophan and dextro-1-methyl tryptophan in reversing indoleamine-2,3-dioxygenase-mediated arrest of T-cell proliferation in human epithelial ovarian cancer (2009), Cancer Res., 69, 5498-5504.
[Schmidt 2009] Schmidt, S.K.; Mueller, A.; Heseler, K.; Woite, C.; Spekker, K.; MacKenzie, C.R.; Daeubener, W. Antimicrobial and immunoregulatory properties of human tryptophan 2,3-dioxygenase (2009), Eur. J. Immunol., 39, 2755-2764.
[Quan 2008] Quan, J.; Tan, P.H.; MacDonald, A.; Friend, P.J. Manipulation of indoleamine 2,3-dioxygenase (IDO) for clinical transplantation: promises and challenges (2008), Expert. Opin. Biol. Ther., 8, 1705-1719.
[Spekker 2009] Spekker, K.; Czesla, M.; Ince, V.; Heseler, K.; Schmidt, S.K.; Schares, G.; Daeubener, W. Indoleamine 2,3-dioxygenase is involved in defense against Neospora caninum in human and bovine cells (2009), Infect. Immun., 77, 4496-4501.
[Cherayil 2009] Cherayil, B.J. Indoleamine 2,3-dioxygenase in intestinal immunity and inflammation (2009), Inflamm. Bowel Dis., 15, 1391-1396.
[Lu 2009] Lu, C.; Lin, Y.; Yeh, S.R. Inhibitory substrate binding site of human indoleamine 2,3-dioxygenase (2009), J. Am. Chem. Soc., 131, 12866-12867.
[Fukumura 2009] Fukumura, E.; Sugimoto, H.; Misumi, Y.; Ogura, T.; Shiro, Y. Cooperative binding of L-trp to human tryptophan 2,3-dioxygenase: resonance Raman spectroscopic analysis (2009), J. Biochem., 145, 505-515.
[Nickel 2009] Nickel, E.; Nienhaus, K.; Lu, C.; Yeh, S.R.; Nienhaus, G.U. Ligand and substrate migration in human indoleamine 2,3-dioxygenase (2009), J. Biol. Chem., 284, 31548-31554.
[Mueller 2008a] Mueller, A.; Heseler, K.; Schmidt, S.K.; Spekker, K.; Mackenzie, C.R.; Daeubener, W. The missing link between indoleamine 2,3-dioxygenase mediated antibacterial and immunoregulatory effects (2008), J. Cell. Mol. Med., 13, 1125-1135.
[Becerra 2009] Becerra, A.; Warke, R.V.; Xhaja, K.; Evans, B.; Evans, J.; Martin, K.; de Bosch, N.; Rothman, A.L.; Bosch, I. Increased activity of indoleamine 2,3-dioxygenase in serum from acutely infected dengue patients linked to gamma interferon antiviral function (2009), J. Gen. Virol., 90, 810-817.
[Chen 2008] Chen, W.; Liang, X.; Peterson, A.J.; Munn, D.H.; Blazar, B.R. The indoleamine 2,3-dioxygenase pathway is essential for human plasmacytoid dendritic cell-induced adaptive T regulatory cell generation (2008), J. Immunol., 181, 5396-5404.
[Kumar 2008a] Kumar, S.; Malachowski, W.P.; DuHadaway, J.B.; LaLonde, J.M.; Carroll, P.J.; Jaller, D.; Metz, R.; Prendergast, G.C.; Muller, A.J. Indoleamine 2,3-dioxygenase is the anticancer target for a novel series of potent naphthoquinone-based inhibitors (2008), J. Med. Chem., 51, 1706-1718.
[Kumar 2008b] Kumar, S.; Jaller, D.; Patel, B.; LaLonde, J.M.; DuHadaway, J.B.; Malachowski, W.P.; Prendergast, G.C.; Muller, A.J. Structure based development of phenylimidazole-derived inhibitors of indoleamine 2,3-dioxygenase (2008), J. Med. Chem., 51, 4968-4977.
[Yue 2009] Yue, E.W.; Douty, B.; Wayland, B.; Bower, M.; Liu, X.; Leffet, L.; Wang, Q.; Bowman, K.J.; Hansbury, M.J.; Liu, C.; Wei, M.; Li, Y.; Wynn, R.; Burn, T.C.; Koblish, H.K.; Fridman, J.S.; Metcalf, B.; Scherle, P.A.; Combs, A.P. Discovery of potent competitive inhibitors of indoleamine 2,3-dioxygenase with in vivo pharmacodynamic activity and efficacy in a mouse melanoma model (2009), J. Med. Chem., 52, 7364-7367.
[Mailankot 2009] Mailankot, M.; Staniszewska, M.M.; Butler, H.; Caprara, M.H.; Howell, S.; Wang, B.; Doller, C.; Reneker, L.W.; Nagaraj, R.H. Indoleamine 2,3-dioxygenase overexpression causes kynurenine-modification of proteins, fiber cell apoptosis and cataract formation in the mouse lens (2009), Lab. Invest., 89, 498-512.
[Hoshi 2009] Hoshi, M.; Ito, H.; Fujigaki, H.; Takemura, M.; Takahashi, T.; Tomita, E.; Ohyama, M.; Tanaka, R.; Saito, K.; Seishima, M. Indoleamine 2,3-dioxygenase is highly expressed in human adult T-cell leukemia/lymphoma and chemotherapy changes tryptophan catabolism in serum and reduced activity (2009), Leuk. Res., 33, 39-45.
[Zelante 2009] Zelante, T.; Fallarino, F.; Bistoni, F.; Puccetti, P.; Romani, L. Indoleamine 2,3-dioxygenase in infection: the paradox of an evasive strategy that benefits the host (2009), Microbes Infect., 11, 133-141.
[Schefold 2009] Schefold, J.C.; Zeden, J.P.; Fotopoulou, C.; von Haehling, S.; Pschowski, R.; Hasper, D.; Volk, H.D.; Schuett, C.; Reinke, P. Increased indoleamine 2,3-dioxygenase (IDO) activity and elevated serum levels of tryptophan catabolites in patients with chronic kidney disease: a possible link between chronic inflammation and uraemic symptoms (2009), Nephrol. Dial. Transplant., 24, 1901-1908.
[Arefayene 2009] Arefayene, M.; Philips, S.; Cao, D.; Mamidipalli, S.; Desta, Z.; Flockhart, D.A.; Wilkes, D.S.; Skaar, T.C. Identification of genetic variants in the human indoleamine 2,3-dioxygenase (IDO1) gene, which have altered enzyme activity (2009), Pharmacogenet. Genomics, 19, 464-476.
[Huttunen 2010] Huttunen, R.; Syrjaenen, J.; Aittoniemi, J.; Oja, S.S.; Raitala, A.; Laine, J.; Pertovaara, M.; Vuento, R.; Huhtala, H.; Hurme, M. High activity of indoleamine 2,3 dioxygenase enzyme predicts disease severity and case fatality in bacteremic patients (2010), Shock, 33, 149-154.
[Liu 2009] Liu, J.; Lu, G.; Tang, F.; Liu, Y.; Cui, G. Localization of indoleamine 2,3-dioxygenase in human esophageal squamous cell carcinomas (2009), Virchows Arch., 455, 441-448.
[Nishizawa 2010] Nishizawa, H.; Kato, T.; Ota, S.; Nishiyama, S.; Pryor-Koishi, K.; Suzuki, M.; Tsutsumi, M.; Inagaki, H.; Kurahashi, H.; Udagawa, Y. Genetic variation in the indoleamine 2,3-dioxygenase gene in pre-eclampsia (2010), Am. J. Reprod. Immunol., 64, 68-76.
[Yanagisawa 2010] Yanagisawa, S.; Sugimoto, H.; Shiro, Y.; Ogura, T. A specific interaction of L-tryptophan with CO of CO-bound indoleamine 2,3-dioxygenase identified by resonance Raman spectroscopy (2010), Biochemistry, 49, 10081-10088.
[Pearson 2010] Pearson, J.T.; Siu, S.; Meininger, D.P.; Wienkers, L.C.; Rock, D.A. In vitro modulation of cytochrome P450 reductase supported indoleamine 2,3-dioxygenase activity by allosteric effectors cytochrome b5 and methylene blue (2010), Biochemistry, 49, 2647-2656.
[Lu 2010] Lu, C.; Lin, Y.; Yeh, S.R. Spectroscopic studies of ligand and substrate binding to human indoleamine 2,3-dioxygenase (2010), Biochemistry, 49, 5028-5034.
[Matsuno 2010] Matsuno, K.; Takai, K.; Isaka, Y.; Unno, Y.; Sato, M.; Takikawa, O.; Asai, A. S-benzylisothiourea derivatives as small-molecule inhibitors of indoleamine-2,3-dioxygenase (2010), Bioorg. Med. Chem. Lett., 20, 5126-5129.
[Soerensen 2011] Soerensen, R.B.; Hadrup, S.R.; Svane, I.M.; Hjortso, M.C.; Thor Straten, P.; Andersen, M.H. Indoleamine 2,3-dioxygenase specific, cytotoxic T cells as immune regulators (2011), Blood, 117, 2200-2210.
[Juergens 2010] Juergens, B.; Fuchs, D.; Reichenbach, J.; Heitger, A. Intact indoleamine 2,3-dioxygenase activity in human chronic granulomatous disease (2010), Clin. Immunol., 137, 1-4.
[John 2010] John, S.; Thangapandian, S.; Sakkiah, S.; Lee, K.W. Identification of potent virtual leads to design novel indoleamine 2,3-dioxygenase inhibitors: pharmacophore modeling and molecular docking studies (2010), Eur. J. Med. Chem., 45, 4004-4012.
[Di Pucchio 2010] Di Pucchio, T.; Danese, S.; De Cristofaro, R.; Rutella, S. Inhibitors of indoleamine 2,3-dioxygenase: a review of novel patented lead compounds (2010), Expert Opin. Ther. Pat., 20, 229-250.
[Matteoli 2010] Matteoli, G.; Mazzini, E.; Iliev, I.D.; Mileti, E.; Fallarino, F.; Puccetti, P.; Chieppa, M.; Rescigno, M. Gut CD103+ dendritic cells express indoleamine 2,3-dioxygenase which influences T regulatory/T effector cell balance and oral tolerance induction (2010), Gut, 59, 595-604.
[Mailankot 2010] Mailankot, M.; Nagaraj, R.H. Induction of indoleamine 2,3-dioxygenase by interferon-gamma in human lens epithelial cells: apoptosis through the formation of 3-hydroxykynurenine (2010), Int. J. Biochem. Cell Biol., 42, 1446-1454.
[Jiang 2010] Jiang, G.M.; He, Y.W.; Fang, R.; Zhang, G.; Zeng, J.; Yi, Y.M.; Zhang, S.; Bu, X.Z.; Cai, S.H.; Du, J. Sodium butyrate down-regulation of indoleamine 2, 3-dioxygenase at the transcriptional and post-transcriptional levels (2010), Int. J. Biochem. Cell Biol., 42, 1840-1846.
[Yu 2010] Yu, C.J.; Zheng, M.F.; Kuang, C.X.; Huang, W.D.; Yang, Q. Oren-gedoku-to and its constituents with therapeutic potential in Alzheimers disease inhibit indoleamine 2, 3-dioxygenase activity in vitro (2010), J. Alzheimers Dis., 22, 257-266.
[Davydov 2010] Davydov, R.M.; Chauhan, N.; Thackray, S.J.; Anderson, J.L.; Papadopoulou, N.D.; Mowat, C.G.; Chapman, S.K.; Raven, E.L.; Hoffman, B.M. Probing the ternary complexes of indoleamine and tryptophan 2,3-dioxygenases by cryoreduction EPR and ENDOR spectroscopy (2010), J. Am. Chem. Soc., 132, 5494-5500.
[Tattevin 2010] Tattevin, P.; Monnier, D.; Tribut, O.; Dulong, J.; Bescher, N.; Mourcin, F.; Uhel, F.; Le Tulzo, Y.; Tarte, K. Enhanced indoleamine 2,3-dioxygenase activity in patients with severe sepsis and septic shock (2010), J. Infect. Dis., 201, 956-966.
[Roehrig 2010] Roehrig, U.F.; Awad, L.; Grosdidier, A.; Larrieu, P.; Stroobant, V.; Colau, D.; Cerundolo, V.; Simpson, A.J.; Vogel, P.; Van den Eynde, B.J.; Zoete, V.; Michielin, O. Rational design of indoleamine 2,3-dioxygenase inhibitors (2010), J. Med. Chem., 53, 1172-1189.
[Avril 2010] Avril, T.; Saikali, S.; Vauleon, E.; Jary, A.; Hamlat, A.; De Tayrac, M.; Mosser, J.; Quillien, V. Distinct effects of human glioblastoma immunoregulatory molecules programmed cell death ligand-1 (PDL-1) and indoleamine 2,3-dioxygenase (IDO) on tumour-specific T cell functions (2010), J. Neuroimmunol., 225, 22-33.
[Samikkannu 2010] Samikkannu, T.; Rao, K.V.; Gandhi, N.; Saxena, S.K.; Nair, M.P. Human immunodeficiency virus type 1 clade B and C Tat differentially induce indoleamine 2,3-dioxygenase and serotonin in immature dendritic cells: Implications for neuroAIDS (2010), J. NeuroVirol., 16, 255-263.
[Mao 2011] Mao, R.; Zhang, J.; Jiang, D.; Cai, D.; Levy, J.M.; Cuconati, A.; Block, T.M.; Guo, J.T.; Guo, H. Indoleamine 2,3-dioxygenase mediates the antiviral effect of gamma interferon against hepatitis B virus in human hepatocyte-derived cells (2011), J. Virol., 85, 1048-1057.
[Mouratidis 2010] Mouratidis, P.X.; George, A.J. Transfection of indoleamine 2,3 dioxygenase in primary endothelial cells (2010), Methods Mol. Biol., 616, 149-159.
[Orabona 2011] Orabona, C.; Grohmann, U. Indoleamine 2,3-dioxygenase and regulatory function: tryptophan starvation and beyond (2011), Methods Mol. Biol., 677, 269-280.
[Capece 2010] Capece, L.; Arrar, M.; Roitberg, A.E.; Yeh, S.R.; Marti, M.A.; Estrin, D.A. Substrate stereo-specificity in tryptophan dioxygenase and indoleamine 2,3-dioxygenase (2010), Proteins, 78, 2961-2972.
[Bonda 2010] Bonda, D.J.; Mailankot, M.; Stone, J.G.; Garrett, M.R.; Staniszewska, M.; Castellani, R.J.; Siedlak, S.L.; Zhu, X.; Lee, H.G.; Perry, G.; Nagaraj, R.H.; Smith, M.A. Indoleamine 2,3-dioxygenase and 3-hydroxykynurenine modifications are found in the neuropathology of Alzheimer’s disease (2010), Redox Rep., 15, 161-168.
[Fatokun 2013] Fatokun, A.A.; Hunt, N.H.; Ball, H.J. Indoleamine 2,3-dioxygenase 2 (IDO2) and the kynurenine pathway: characteristics and potential roles in health and disease (2013), Amino Acids, 45, 1319-1329.
[Capece 2011] Capece, L.; Lewis-Ballester, A.; Marti, M.A.; Estrin, D.A.; Yeh, S.R. Molecular basis for the substrate stereoselectivity in tryptophan dioxygenase (2011), Biochemistry, 50, 10910-10918.
[Meininger 2011] Meininger, D.; Zalameda, L.; Liu, Y.; Stepan, L.P.; Borges, L.; McCarter, J.D.; Sutherland, C.L. Purification and kinetic characterization of human indoleamine 2,3-dioxygenases 1 and 2 (IDO1 and IDO2) and discovery of selective IDO1 inhibitors (2011), Biochim. Biophys. Acta, 1814, 1947-1954.
[Huang 2011] Huang, Q.; Zheng, M.; Yang, S.; Kuang, C.; Yu, C.; Yang, Q. Structure-activity relationship and enzyme kinetic studies on 4-aryl-1H-1,2,3-triazoles as indoleamine 2,3-dioxygenase (IDO) inhibitors (2011), Eur. J. Med. Chem., 46, 5680-5687.
[Eleftheriadis 2012] Eleftheriadis, T.; Pissas, G.; Karioti, A.; Antoniadi, G.; Liakopoulos, V.; Dafopoulou, K.; Pournaras, S.; Koukoulis, G.; Stefanidis, I. The indoleamine 2,3-dioxygenase inhibitor 1-methyl-tryptophan suppresses mitochondrial function, induces aerobic glycolysis and decreases interleukin-10 production in human lymphocytes (2012), Immunol. Invest., 41, 507-520.
[Freewan 2013] Freewan, M.; Rees, M.D.; Plaza, T.S.; Glaros, E.; Lim, Y.J.; Wang, X.S.; Yeung, A.W.; Witting, P.K.; Terentis, A.C.; Thomas, S.R. Human indoleamine 2,3-dioxygenase is a catalyst of physiological heme peroxidase reactions: implications for the inhibition of dioxygenase activity by hydrogen peroxide (2013), J. Biol. Chem., 288, 1548-1567.
[Wu 2013] Wu, W.; Nicolazzo, J.A.; Wen, L.; Chung, R.; Stankovic, R.; Bao, S.S.; Lim, C.K.; Brew, B.J.; Cullen, K.M.; Guillemin, G.J. Expression of tryptophan 2,3-dioxygenase and production of kynurenine pathway metabolites in triple transgenic mice and human Alzheimers disease brain (2013), PLoS ONE, 8, e59749.
[Kuo 2012] Kuo, H.H.; Mauk, A.G. Indole peroxygenase activity of indoleamine 2,3-dioxygenase (2012), Proc. Natl. Acad. Sci. USA, 109, 13966-13971.
[Pantouris 2014] Pantouris, G.; Serys, M.; Yuasa, H.J.; Ball, H.J.; Mowat, C.G. Human indoleamine 2,3-dioxygenase-2 has substrate specificity and inhibition characteristics distinct from those of indoleamine 2,3-dioxygenase-1 (2014), Amino Acids, 46, 2155-2163 .
[Kolawole 2015] Kolawole, A.O.; Hixon, B.P.; Dameron, L.S.; Chrisman, I.M.; Smirnov, V.V. Catalytic activity of human indoleamine 2,3-dioxygenase (hIDO1) at low oxygen (2015), Arch. Biochem. Biophys., 570, 47-57 .
[Alvarez 2016] Alvarez, L.; Lewis-Ballester, A.; Roitberg, A.; Estrin, D.A.; Yeh, S.R.; Marti, M.A.; Capece, L. Structural study of a flexible active site loop in human indoleamine 2,3-dioxygenase and its functional implications (2016), Biochemistry, 55, 2785-2793 .
[Nienhaus 2017] Nienhaus, K.; Nickel, E.; Nienhaus, G.U. Substrate binding in human indoleamine 2,3-dioxygenase 1 a spectroscopic analysis (2017), Biochim. Biophys. Acta, 1865, 453-463 .
[Cheng 2014] Cheng, M.F.; Hung, M.S.; Song, J.S.; Lin, S.Y.; Liao, F.Y.; Wu, M.H.; Hsiao, W.; Hsieh, C.L.; Wu, J.S.; Chao, Y.S.; Shih, C.; Wu, S.Y.; Ueng, S.H. Discovery and structure-activity relationships of phenyl benzenesulfonylhydrazides as novel indoleamine 2,3-dioxygenase inhibitors (2014), Bioorg. Med. Chem. Lett., 24, 3403-3406 .
[Tomek 2017] Tomek, P.; Palmer, B.D.; Flanagan, J.U.; Sun, C.; Raven, E.L.; Ching, L.M. Discovery and evaluation of inhibitors to the immunosuppressive enzyme indoleamine 2,3-dioxygenase 1 (IDO1) probing the active site-inhibitor interactions (2017), Eur. J. Med. Chem., 126, 983-996 .
[Eleftheriadis 2015] Eleftheriadis, T.; Pissas, G.; Antoniadi, G.; Liakopoulos, V.; Stefanidis, I. Indoleamine 2,3-dioxygenase depletes tryptophan, activates general control non-derepressible 2 kinase and down-regulates key enzymes involved in fatty acid synthesis in primary human CD4+ T cells (2015), Immunology, 146, 292-300 .
[Eleftheriadis 2016] Eleftheriadis, T.; Pissas, G.; Sounidaki, M.; Tsogka, K.; Antoniadis, N.; Antoniadi, G.; Liakopoulos, V.; Stefanidis, I. Indoleamine 2,3-dioxygenase, by degrading L-tryptophan, enhances carnitine palmitoyltransferaseI activity and fatty acid oxidation, and exerts fatty acid-dependent effects in human alloreactive CD4+ T-cells (2016), Int. J. Mol. Med., 38, 1605-1613 .
[Booth 2015] Booth, E.S.; Basran, J.; Lee, M.; Handa, S.; Raven, E.L. Substrate oxidation by indoleamine 2,3-dioxygenase evidence for a common reaction mechanism (2015), J. Biol. Chem., 290, 30924-30930 .
[Yuasa 2015] Yuasa, H.J.; Ball, H.J. Efficient tryptophan-catabolizing activity is consistently conserved through evolution of TDO enzymes, but not IDO enzymes (2015), J. Exp. Zool. B, 324, 128-140 .
[Wu 2015] Wu, J.S.; Lin, S.Y.; Liao, F.Y.; Hsiao, W.C.; Lee, L.C.; Peng, Y.H.; Hsieh, C.L.; Wu, M.H.; Song, J.S.; Yueh, A.; Chen, C.H.; Yeh, S.H.; Liu, C.Y.; Lin, S.Y.; Yeh, T.K.; Hsu, J.T.; Shih, C.; Ueng, S.H.; Hung, M.S.; Wu, S.Y. Identification of substituted naphthotriazolediones as novel tryptophan 2,3-dioxygenase (TDO) inhibitors through structure-based virtual screening (2015), J. Med. Chem., 58, 7807-7819 .
[Li 2017] Li, R.; Li, H.; Sun, Q.; Liu, L.; Zhang, C.; Ren, X. Indoleamine 2,3-dioxygenase regulates T cell activity through Vav1/Rac pathway (2017), Mol. Immunol., 81, 102-107 .
[Gonzalez Esquivel 2017] Gonzalez Esquivel, D.; Ramirez-Ortega, D.; Pineda, B.; Castro, N.; Rios, C.; Perez de la Cruz, V. Kynurenine pathway metabolites and enzymes involved in redox reactions (2017), Neuropharmacology, 112, 331-345 .
[Yamamoto 2014] Yamamoto, R.; Yamamoto, Y.; Imai, S.; Fukutomi, R.; Ozawa, Y.; Abe, M.; Matuo, Y.; Saito, K. Effects of various phytochemicals on indoleamine 2,3-dioxygenase 1 activity galanal is a novel, competitive inhibitor of the enzyme (2014), PLoS ONE, 9, e88789 .
[Costabile 2017] Costabile, M.; Bassal, N.K.; Gerber, J.P.; Hughes, B.P. Inhibition of indoleamine 2,3-dioxygenase activity by fatty acids and prostaglandins A structure function analysis (2017), Prostaglandins Leukot. Essent. Fatty Acids, 122, 7-15 .
[Lin 2018] Lin, S.Y.; Yeh, T.K.; Song, J.S.; Hung, M.S.; Cheng, M.F.; Liao, F.Y.; Li, A.S.; Cheng, S.Y.; Lin, L.M.; Chiu, C.H.; Wu, M.H.; Lin, Y.J.; Hsiao, W.; Sun, M.; Wang, Y.H.; Huang, C.H.; Tang, Y.C.; Chang, H.H.; Huang, Z.T.; Chao, Y.S.; Shih, C.; Pan, S.L.; Wu, S.Y.; Kuo, C.C.; Ueng, S.H. 4-Bromophenylhydrazinyl benzenesulfonylphenylureas as indoleamine 2,3-dioxygenase inhibitors with in vivo target inhibition and anti-tumor efficacy (2018), Bioorg. Chem., 77, 600-607 .
[Balti 2017] Balti, M.; Plas, A.; Meinguet, C.; Haufroid, M.; Themans, Q.; Efrit, M.L.; Wouters, J.; Lanners, S. Synthesis of 4- and 5-arylthiazolinethiones as inhibitors of indoleamine 2,3-dioxygenase (2017), Bioorg. Med. Chem. Lett., 27, 3607-3610 .
[Markwalder 2017] Markwalder, J.A.; Seitz, S.P.; Blat, Y.; Elkin, L.; Hunt, J.T.; Pabalan, J.G.; Jure-Kunkel, M.N.; Vite, G.D.; Covello, K. Identification and optimization of a novel series of indoleamine 2,3-dioxygenase inhibitors (2017), Bioorg. Med. Chem. Lett., 27, 582-585 .
[Griglio 2018] Griglio, A.; Torre, E.; Serafini, M.; Bianchi, A.; Schmid, R.; Coda Zabetta, G.; Massarotti, A.; Sorba, G.; Pirali, T.; Fallarini, S. A multicomponent approach in the discovery of indoleamine 2,3-dioxygenase 1 inhibitors Synthesis, biological investigation and docking studies (2018), Bioorg. Med. Chem. Lett., 28, 651-657 .
[Williams 2018] Williams, D.K.; Markwalder, J.A.; Balog, A.J.; Chen, B.; Chen, L.; Donnell, J.; Haque, L.; Hart, A.C.; Mandal, S.K.; Nation, A.; Shan, W.; Vite, G.D.; Covello, K.; Hunt, J.T.; Jure-Kunkel, M.N.; Seitz, S.P. Development of a series of novel o-phenylenediamine-based indoleamine 2,3-dioxygenase 1 (IDO1) inhibitors (2018), Bioorg. Med. Chem. Lett., 28, 732-736 .
[Kong 2020] Kong, K.M.; Zhang, J.W.; Liu, B.Z.; Meng, G.R.; Zhang, Q. Discovery of 5-(pyridin-3-yl)-1H-indole-4,7-diones as indoleamine 2,3-dioxygenase 1 (IDO1) inhibitors (2020), Bioorg. Med. Chem. Lett., 30, 126901 .
[Li 2020] Li, Y.; Zhang, S.; Wang, R.; Cui, M.; Liu, W.; Yang, Q.; Kuang, C. Synthesis of novel tryptanthrin derivatives as dual inhibitors of indoleamine 2,3-dioxygenase 1 and tryptophan 2,3-dioxygenase (2020), Bioorg. Med. Chem. Lett., 30, 127159 .
[Yanagisawa 2019] Yanagisawa, S.; Kayama, K.; Hara, M.; Sugimoto, H.; Shiro, Y.; Ogura, T. UV Resonance Raman characterization of a substrate bound to human indoleamine 2,3-dioxygenase 1 (2019), Biophys. J., 117, 706-716 .
[Klar 2020] Klar, R.; Michel, S.; Schell, M.; Hinterwimmer, L.; Zippelius, A.; Jaschinski, F. A highly efficient modality to block the degradation of tryptophan for cancer immunotherapy locked nucleic acid-modified antisense oligonucleotides to inhibit human indoleamine 2,3-dioxygenase 1/tryptophan 2,3-dioxygenase expression (2020), Cancer Immunol. Immunother., 69, 57-67 .
[Xu 2017] Xu, H.; Song, Y.; Yang, Q. A novel high throughput virtual screening protocol to discover new indoleamine 2,3-dioxygenase 1 (IDO1) inhibitors (2017), Chem. Pharm. Bull., 65, 714-717 .
[Kwon 2019] Kwon, M.; Ko, S.K.; Jang, M.; Kim, G.H.; Ryoo, I.J.; Son, S.; Ryu, H.W.; Oh, S.R.; Lee, W.K.; Kim, B.Y.; Jang, J.H.; Ahn, J.S. Inhibitory effects of flavonoids isolated from Sophora flavescens on indoleamine 2,3-dioxygenase 1 activity (2019), J. Enzyme Inhib. Med. Chem., 34, 1481-1488 .
[Roehrig 2019] Roehrig, U.F.; Reynaud, A.; Majjigapu, S.R.; Vogel, P.; Pojer, F.; Zoete, V. Inhibition mechanisms of indoleamine 2,3-dioxygenase 1 (IDO1) (2019), J. Med. Chem., 62, 8784-8795 .
[Peng 2020] Peng, Y.H.; Liao, F.Y.; Tseng, C.T.; Kuppusamy, R.; Li, A.S.; Chen, C.H.; Fan, Y.S.; Wang, S.Y.; Wu, M.H.; Hsueh, C.C.; Chang, J.Y.; Lee, L.C.; Shih, C.; Shia, K.S.; Yeh, T.K.; Hung, M.S.; Kuo, C.C.; Song, J.S.; Wu, S.Y.; Ueng, S.H. Unique sulfur-aromatic interactions contribute to the binding of potent imidazothiazole indoleamine 2,3-dioxygenase inhibitors (2020), J. Med. Chem., 63, 1642-1659 .
[Ning 2021] Ning, X.L.; Li, Y.Z.; Huo, C.; Deng, J.; Gao, C.; Zhu, K.R.; Wang, M.; Wu, Y.X.; Yu, J.L.; Ren, Y.L.; Luo, Z.Y.; Li, G.; Chen, Y.; Wang, S.Y.; Peng, C.; Yang, L.L.; Wang, Z.Y.; Wu, Y.; Qian, S.; Li, G.B. X-ray structure-guided discovery of a potent, orally bioavailable, dual human indoleamine/tryptophan 2,3-dioxygenase (hIDO/hTDO) inhibitor that shows activity in a mouse model of Parkinsons disease (2021), J. Med. Chem., 64, 8303-8332 .
[Bando 2018] Bando, H.; Lee, Y.; Sakaguchi, N.; Pradipta, A.; Ma, J.S.; Tanaka, S.; Cai, Y.; Liu, J.; Shen, J.; Nishikawa, Y.; Sasai, M.; Yamamoto, M. Inducible nitric oxide synthase is a key host factor for Toxoplasma GRA15-dependent disruption of the gamma interferon-induced antiparasitic human response (2018), mBio, 9, e01738-18 .
[Zhao 2019] Zhao, H.; Sun, P.; Guo, W.; Wang, Y.; Zhang, A.; Meng, L.; Ding, C. Discovery of indoleamine 2,3-dioxygenase 1 (IDO-1) inhibitors based on ortho-naphthaquinone-containing natural product (2019), Molecules, 24, 1059 .
[Sari 2019] Sari, S.; Tomek, P.; Leung, E.; Reynisson, J. Discovery and characterisation of dual inhibitors of tryptophan 2,3-dioxygenase (TDO2) and indoleamine 2,3-dioxygenase 1 (IDO1) using virtual screening (2019), Molecules, 24, 4346 .
[Dolsak 2021] Dolsak, A.; Gobec, S.; Sova, M. Indoleamine and tryptophan 2,3-dioxygenases as important future therapeutic targets (2021), Pharmacol. Ther., 221, 107746 .